Subunit: COL9A2
Organism: Homo sapiens

Complexes listed under this subunit:
1. Collagen type IX trimer: COL9A1 x2, COL9A3 x2, COL9A2 x2 [ComplexPortal, PDB; PMID 17876790, 14755292, 27897211, 1916105; PDB:5CTD, PDB:5ctd, PDB:5cvb, PDB:5cva, PDB:5cti]